Ligand: GRN-529
Type: synthetic organic

Targets:
mGlu5 receptor [Grm5] (allosteric modulator, negative; pKi 8.3; rat; PMID 22551786)
mGlu5 receptor [GRM5] (allosteric modulator, negative; pIC50 8.6; human; PMID 22551786)